HDAC8: pathway-derived functional interactions
Reactome functional interaction network. Organism: Homo sapiens.

HDAC8 is acted on by [activation] PRKACA.
HDAC8 is functionally linked, without direction, to [same complex, shared input] SMG5, TLE1, TLE2, TLE3, TLE4, TLE5.